Serpinb5 (MGI:MGI:109579)
Organism: Mus musculus
Type: Gene Ontology causal activity model

Annotated activities:
- Serpinb5 acts causally upstream of or within extracellular matrix organization (occurs in prostate gland) [mutant phenotype: PMID 18593913]
- Serpinb5 acts causally upstream of or within regulation of epithelial cell proliferation [mutant phenotype: PMID 18593913]
- Serpinb5 acts causally upstream of or within morphogenesis of an epithelium [mutant phenotype: PMID 18593913]
- Serpinb5 acts causally upstream of or within prostate gland morphogenesis [mutant phenotype: PMID 18593913]
Other statements:
- Serpinb5 (located in cytoplasm (part of epithelial cell; part of prostate epithelium)) [direct assay: PMID 18593913]
- Serpinb5 (located in cytoplasm (part of prostate gland smooth muscle; part of smooth muscle cell)) [direct assay: PMID 18593913]